MNXR172181: 3',5'-nucleoside bisphosphate phosphatase

Reaction: 2'-Deoxyadenosine 3',5'-bisphosphate + H2O = dAMP + phosphate
Not balanced or not checked.
EC numbers: 3.1.3.97 (3',5'-nucleoside bisphosphate phosphatase)

The same reaction in each source database:
- SABIO-RK 14292: H2O + 2'-Deoxyadenosine 3',5'-bisphosphate = Phosphate + dAMP
